MNXR185403: reaction in the MetaNetX namespace

Reaction: (5Z,8Z,11Z,14Z)-eicosatetraenoate + Reduced flavin + O2 = (11S,12R)-epoxy-(5Z,8Z,14Z)-eicosatrienoate + Flavin + H2O
Not balanced or not checked.

The same reaction in each source database:
- ModelSEED rxn43844: O2 + Arachidonate + Reduced flavin = H2O + H+ + 11,12-EET + Flavin
